Reaction: Heparan sulfate, degradation product 10 (MNXM11754) + H2O (WATER) = Heparan sulfate, degradation product 11 (MNXM11755) + sulfate (MNXM58)
Not balanced or not checked.

The same reaction in each source database:
- BiGG: H+ + Heparan sulfate, degradation product 11 + Sulfate = H2O H2O + Heparan sulfate, degradation product 10

Names: N-acetylglucosamine-3-sulfatase, lysosomal

Source identifiers: BiGG S3TASE1ly
MetaNetX MNXR104168
